MNXR191300: R07889

Reaction: 3-Hydroxy-OPC8-CoA = trans-2-Enoyl-OPC8-CoA + H2O
Mass and charge balanced.
Compounds:
- 3-Hydroxy-OPC8-CoA (MNXM1106940; keggC:C16329), C39H64N7O19P3S, charge 0, SMILES CC/C=C\C[C@@H]1C(=O)CC[C@@H]1CCCCCC(O)CC(=O)SCCNC(=O)CCNC(=O)[C@H](O)C(C)(C)COP(=O)(O)OP(=O)(O)OC[C@H]1O[C@@H](N2C=NC3=C2N=CN=C3N)[C@H](O)[C@@H]1OP(=O)(O)O
- trans-2-Enoyl-OPC8-CoA (MNXM1363922; keggC:C16328), C39H62N7O18P3S, charge 0, SMILES CC/C=C\C[C@@H]1C(=O)CC[C@@H]1CCCCC/C=C/C(=O)SCCNC(=O)CCNC(=O)[C@H](O)C(C)(C)COP(=O)(O)OP(=O)(O)OC[C@H]1O[C@@H](N2C=NC3=C2N=CN=C3N)[C@H](O)[C@@H]1OP(=O)(O)O
- H2O (WATER; mnx:WATER), H2O, charge 0, SMILES [H]O[H]
EC numbers: 4.2.1.17 (enoyl-CoA hydratase); 4.2.1.74 (medium-chain-enoyl-CoA hydratase)

The same reaction in each source database:
- KEGG R07889: 3-Hydroxy-OPC8-CoA <=> trans-2-Enoyl-OPC8-CoA + H2O
- ModelSEED rxn07679 (R07889): 3-Hydroxy-OPC8-CoA = H2O + trans-2-Enoyl-OPC8-CoA
